Pathway: malonyl-CoA biosynthesis
Organism: Sodalis glossinidius (strain morsitans)

Class: Lipid metabolism

Sub-pathway: malonyl-CoA from acetyl-CoA
Step 1 of 1: Acetyl-coenzyme A carboxylase carboxyl transferase subunit alpha, gene accA (SG1927), UniProt Q2NRM3, EC 2.1.3.15
  N(6)-carboxybiotinyl-L-lysyl-[protein] + acetyl-CoA = N(6)-biotinyl-L-lysyl-[protein] + malonyl-CoA [RHEA:54728]
  Location: Cytoplasm
  Function: Component of the acetyl coenzyme A carboxylase (ACC) complex. First, biotin carboxylase catalyzes the carboxylation of biotin on its carrier protein (BCCP) and then the CO(2) group is transferred by the carboxyltransferase to acetyl-CoA to form malonyl-CoA.
  Evidence for the pathway: by sequence model
Step 1 of 1: Acetyl-coenzyme A carboxylase carboxyl transferase subunit beta, gene accD (SG1617), UniProt Q2NSI3, EC 2.1.3.15
  N(6)-carboxybiotinyl-L-lysyl-[protein] + acetyl-CoA = N(6)-biotinyl-L-lysyl-[protein] + malonyl-CoA [RHEA:54728]
  Cofactors: Zn(2+)
  Location: Cytoplasm
  Function: Component of the acetyl coenzyme A carboxylase (ACC) complex. Biotin carboxylase (BC) catalyzes the carboxylation of biotin on its carrier protein (BCCP) and then the CO(2) group is transferred by the transcarboxylase to acetyl-CoA to form malonyl-CoA.
  Evidence for the pathway: by sequence model
